One subsystem of Sco-GEM, a genome-scale metabolic model of Streptomyces coelicolor A3(2): 10 reactions and 16 genes.
The model file names no subsystems; reactions are grouped by the subsystem or pathway that their identifiers have in BiGG, VMH, KEGG or MetaCyc, so a group may be only a fragment of its pathway.

- 2-Amino-4-hydroxy-6-(erythro-1,2,3-trihydroxypropyl)dihydropteridine triphosphate + 3 H2O → Dihydroneopterin + 2 H+ + 3 Phosphate in the cytoplasm. alkaline phosphatase (Dihydroneopterin) (EC 3.1.3.1), encoded by SCF43A.18 [SCO0828] or SCO1290 or SCO2068 or SCC75A.32c [SCO2286]. KEGG R04620; MetaNetX MNXR138037, MNXR139295.
- Glycolaldehyde + H2O + Nicotinamide adenine dinucleotide → Glycolate + 2 H+ + Nicotinamide adenine dinucleotide - reduced in the cytoplasm. Glycolaldehyde dehydrogenase (EC 1.2.1.21), encoded by SCE65.22 [SCO3486]. Rhea 20004; KEGG R01333; MetaNetX MNXR100060.
- 5-Formyltetrahydrofolate + ATP → ADP + 5,10-Methenyltetrahydrofolate + Phosphate in the cytoplasm. 5-Formyltetrahydrofolate cyclo-ligase (EC 6.3.3.2), encoded by G_SCO3183 [SCO3183]. KEGG R02301; MetaNetX MNXR99668.
- H2O + 5,10-Methenyltetrahydrofolate ⇌ 10-Formyltetrahydrofolate + H+ in the cytoplasm. methenyltetrahydrofolate cyclohydrolase (EC 3.5.4.9), encoded by SCO4824. Rhea 23703; KEGG R01655; MetaNetX MNXR101748.
- 10-Formyltetrahydrofolate + H2O → Formate + H+ + 5,6,7,8-Tetrahydrofolate in the cytoplasm. formyltetrahydrofolate deformylase (EC 3.5.1.10), encoded by purU [SCO4403]. Rhea 19836; KEGG R00944; MetaNetX MNXR99669, MNXR139017.
- Glycine + Nicotinamide adenine dinucleotide + 5,6,7,8-Tetrahydrofolate ⇌ CO2 + 5,10-Methylenetetrahydrofolate + Nicotinamide adenine dinucleotide - reduced + Ammonium in the cytoplasm. Glycine Cleavage System (EC 1.4.4.2, 1.8.1.4, 2.1.2.10), encoded by gcvH [SCO5471] and SC10A9.20c [SCO1378] and gcvT [SCO5472] and (SCM1.17c [SCO0884] or SCO2180 or SCK13.11 [SCO4919]). Rhea 27761; KEGG R01221; MetaNetX MNXR100330, MNXR139026.
- 5,10-Methylenetetrahydrofolate + Nicotinamide adenine dinucleotide phosphate ⇌ 5,10-Methenyltetrahydrofolate + Nicotinamide adenine dinucleotide phosphate - reduced in the cytoplasm. methylenetetrahydrofolate dehydrogenase (NADP) (EC 1.5.1.5), encoded by SCO4824. Rhea 22815; KEGG R01220; MetaNetX MNXR101749.
- H2O + 5,10-Methenyltetrahydrofolate → 5-Formyltetrahydrofolate + H+ in the cytoplasm. Tetrahydrofolate aminomethyltransferase (EC 2.1.2.10), encoded by gcvT [SCO5472]. Rhea 34770; KEGG R02300; MetaNetX MNXR99614.
- 2 H+ + 5,10-Methylenetetrahydrofolate + Nicotinamide adenine dinucleotide - reduced → 5-Methyltetrahydrofolate + Nicotinamide adenine dinucleotide in the cytoplasm. 5,10-methylenetetrahydrofolate reductase (NADH) (EC 1.5.1.20), encoded by SCO2103. Rhea 19824; KEGG R07168; MetaNetX MNXR101751.
- ATP + L-Glutamate + 5,6,7,8-Tetrahydrofolate → ADP + Phosphate + THF-L-glutamate in the cytoplasm. tetrahydrofolate synthase (EC 6.3.2.17), encoded by SCO2614. KEGG R00942; MetaNetX MNXR139015, MNXR104808.

Genes: SCF43A.18, SCO1290, SCO2068, SCC75A.32c, G_SCO3183, purU, SCE65.22, gcvH, SC10A9.20c, gcvT, SCM1.17c, SCO2180, SCK13.11, SCO4824, SCO2103, SCO2614

Subsystem: Folate Metabolism